MNXR182930: 1-Phosphatidyl-D-myo-inositol 2-acylhydrolase

Reaction: 1-Acylglycerophosphoinositol + Carboxylic acid = Phosphatidylinositol + H2O
Not balanced or not checked.
Compounds:
- 1-Acylglycerophosphoinositol (MNXM1370033; seedM:cpd12399), C10H17O12P*, charge -1, SMILES [*]C(=O)OC[C@@H](O)COP(=O)([O-])O[C@@H]1[C@H](O)[C@H](O)[C@@H](O)[C@H](O)[C@H]1O
- Carboxylic acid (MNXM739620; seedM:cpd00049), CHO2*, charge 0, SMILES [*]C(=O)O[H]
- Phosphatidylinositol (MNXM730331; seedM:cpd11715), C11H16O13P*2, charge -1, SMILES [*]C(=O)OC[C@@H](COP(=O)([O-])O[C@@H]1[C@H](O)[C@H](O)[C@@H](O)[C@H](O)[C@H]1O)OC([*])=O
- H2O (WATER; mnx:WATER), H2O, charge 0, SMILES [H]O[H]

The same reaction in each source database:
- ModelSEED rxn39390 (1-Phosphatidyl-D-myo-inositol 2-acylhydrolase): H2O + Phosphatidylinositol = Carboxylic acid + H+ + 1-Acylglycerophosphoinositol
